A KEGG ortholog group

[Reactions catalysed]
- Ammonia + 2 H2O + 6 Ferricytochrome c <=> Nitrite + 6 Ferrocytochrome c + 6 H+ (R05712)

[Pathways]
- Nitrogen metabolism (map00910)
- Metabolic pathways (map01100)
- Microbial metabolism in diverse environments (map01120)
- Nitrogen cycle (map01310)

[Modules]
- Dissimilatory nitrate reduction, nitrate => ammonia (M00530)

This ortholog is cytochrome c nitrite reductase small subunit.
KEGG ortholog K15876
Symbol: nrfH

[Cross-references]
- COG: COG3005

[References]
- Simon J et al. A NapC/NirT-type cytochrome c (NrfH) is the mediator between the quinone pool and the cytochrome c nitrite reductase of Wolinella succinogenes. Mol Microbiol 35:686-96 (2000) doi:10.1046/j.1365-2958.2000.01742.x
- Simon J et al. Modification of heme c binding motifs in the small subunit (NrfH) of the Wolinella succinogenes cytochrome c nitrite reductase complex. FEBS Lett 522:83-7 (2002) doi:10.1016/S0014-5793(02)02885-5
